Oxidative stress-induced autophagy and endothelial dysfunction
GLP-1 treatment protects endothelial cells from oxidative stress-induced autophagy and endothelial dysfunction. Xiangsheng Cai, et al. Int J Biol Sci. 2018;14(12):1696-1708. PMC6216037, F8

Schematic diagram of possible mechanism of oxidative stress-induced autophagy and endothelial dysfunction in HUVECs. GLP-1 treatment may protect endothelial cells from oxidative stress-induced autophagy and endothelial dysfunction via GLP-1R-Erk1/2-HDAC6 signaling pathway.

Text mining of the figure suggests these Homo sapiens genes: BAX, HDAC6, BCL2
